Organism: Homo sapiens
Source: CORUM
Cell line: SW620 colon cancer cell line
Purification: chromatin immunoprecipitation assay
Reference: PMID 26416877

Subunits (3):
- HCFC1 (host cell factor C1): Host cell factor 1
- THAP11 (THAP domain containing 11): THAP domain-containing protein 11
- ZNF143 (zinc finger protein 143): Zinc finger protein 143

Complex: HCFC1-THAP11-ZNF143 complex
Synonyms: THAP11-ZNF143-HCFC1 complex
Functions: DNA binding; regulation of DNA-templated transcription
